TBC1D8 (Homo sapiens): relations recorded in Comparative Toxicogenomics Database
This database curates links between chemicals and genes. Its gene-to-gene pairs are inferred by rule, often only because both genes are linked to the same chemical, so the cited papers may not show a direct effect.

TBC1D8 has its expression controlled by EGF [PMID 24758408]; TGFB1 [PMID 30165855].
TBC1D8 is affected by 17beta-estradiol [PMID 24758408, 30165855]; 17beta-hydroxy-5alpha-androstan-3-one [PMID 29581250]; 2,3,7,8-tetrachlorodibenzodioxine [PMID 19770486, 19933214, 20106945, 21215274, 21632981, 21889950 and 4 more]; 4,4'-sulfonyldiphenol [PMID 31601247]; N(alpha)-methyl-L-tryptophan [PMID 31054353]; N,N,N',N'-tetrakis(2-pyridylmethyl)ethylenediamine [PMID 12756304]; benzo[a]pyrene [PMID 26238291, 27901495]; benzo[a]pyrene diol epoxide I [PMID 19150397, 20382639]; caffeine [PMID 35688186]; calcitriol [PMID 21592394]; cisplatin [PMID 27392435]; copper(II) sulfate [PMID 19549813]; curcumin [PMID 17999991]; cyclosporin A [PMID 19770486, 25562108]; entinostat [PMID 26272509]; hydrogen peroxide [PMID 20044591]; lithium chloride [PMID 15711924]; methylarsonous acid [PMID 23487506]; methylmercury chloride [PMID 28001369]; panobinostat [PMID 26272509]; paracetamol [PMID 21420995, 29067470, 33387578]; quercetin [PMID 21632981]; sodium arsenite [PMID 28589171]; testosterone [PMID 21592394]; trichostatin A [PMID 26272509].
TBC1D8 is affected by urethane [PMID 28818685]; valproic acid [PMID 21427059, 23179753, 24935251, 25979313, 26272509, 28001369]; zinc sulfate [PMID 12756304]; zoledronic acid [PMID 24714768].